# MAGI2
Organism: Homo sapiens
Modification: phosphorylation
Protein name: Membrane-associated guanylate kinase, WW and PDZ domain-containing protein 2

Substrates and sites (the sources may list a subunit or partner of the modifying enzyme):
1. PTEN: Thr382 [KEA; PMID 11035045]; Thr383 [KEA; PMID 11035045]